Lysosome-dependent protein targeted degradation technology
The application of drug delivery systems based on targeted protein degradation chimeras in disease treatment strategies. Weiqi Lin, et al. J Nanobiotechnology. 2026;24(NA). PMC13200502, F4

Lysosome-dependent protein targeted degradation technology. A) Various protein targeted degradation chimeras dependent on different lysosomal pathways, such as endocytosis, phagocytosis, and autophagy. B) Specific degradation pathways of different protein targeted degradation chimeras

Automatic matches of the figure's words to Homo sapiens gene names (unchecked): MAP1LC3A, TAC1, TAC3, TAC4, GTF2H1, SQSTM1, KHDRBS1, NUP62, DCTN4, CPP, LSS
